Organism: Bacillus licheniformis (strain ATCC 14580 / DSM 13 / JCM 2505 / CCUG 7422 / NBRC 12200 / NCIMB 9375 / NCTC 10341 / NRRL NRS-1264 / Gibson 46)

Sub-pathway: L-glutamate 5-semialdehyde from L-glutamate
Step 1 of 2: Glutamate 5-kinase 1, gene proB1 (BLi01412), UniProt Q65KU8, EC 2.7.2.11
  L-glutamate + ATP = L-glutamyl 5-phosphate + ADP [RHEA:14877]
  Location: Cytoplasm
  Evidence for the pathway: by sequence model
Step 1 of 2: Glutamate 5-kinase 2, gene proB2 (BLi02149), UniProt Q65IS8, EC 2.7.2.11
  L-glutamate + ATP = L-glutamyl 5-phosphate + ADP [RHEA:14877]
  Location: Cytoplasm
  Function: Catalyzes the transfer of a phosphate group to glutamate to form L-glutamate 5-phosphate.
  Evidence for the pathway: by sequence model
Step 2 of 2: Gamma-glutamyl phosphate reductase 1, gene proA1 (BLi01413), UniProt Q65KU7, EC 1.2.1.41
  L-glutamate 5-semialdehyde + phosphate + NADP(+) = L-glutamyl 5-phosphate + NADPH + H(+) [RHEA:19541]
  Location: Cytoplasm
  Function: Catalyzes the NADPH-dependent reduction of L-glutamate 5-phosphate into L-glutamate 5-semialdehyde and phosphate. The product spontaneously undergoes cyclization to form 1-pyrroline-5-carboxylate.
  Evidence for the pathway: by sequence model
Step 2 of 2: Gamma-glutamyl phosphate reductase 2, gene proA2 (BLi02148), UniProt Q65IS9, EC 1.2.1.41
  L-glutamate 5-semialdehyde + phosphate + NADP(+) = L-glutamyl 5-phosphate + NADPH + H(+) [RHEA:19541]
  Location: Cytoplasm
  Evidence for the pathway: by sequence model

Pathway: L-proline biosynthesis (amino-acid biosynthesis) in Bacillus licheniformis (strain ATCC 14580 / DSM 13 / JCM 2505 / CCUG 7422 / NBRC 12200 / NCIMB 9375 / NCTC 10341 / NRRL NRS-1264 / Gibson 46).
